# U4/U6 small nuclear ribonucleoprotein complex
Organism: Saccharomyces cerevisiae S288C
Complex Portal accession: CPX-32
Also called: U4/U6 snRNP

Non-coding RNA containing complex that is involved in mRNA splicing. Intermediate complex in the assembly of U4/U6 x U5 tri-snRNP complex (CPX-25) and the precatalytic spliceosome. Its main function is to deliver U6 (CPX-24) to the spliceosome, a highly dynamic structure, assembled by sequential binding and release of the small nuclear RNAs and protein factors which removes intronic sequence from pre-mRNA.

Gene Ontology: U4/U6 snRNP (GO:0071001); nucleus (GO:0005634); mRNA splicing, via spliceosome (GO:0000398); spliceosomal complex (GO:0005681)

Components:
- PRP4 (U4/U6 small nuclear ribonucleoprotein PRP4, UniProt P20053)
- LSM2 (LSM complex subunit LSM2, UniProt P38203)
- SNU13 (13 kDa ribonucleoprotein-associated protein, UniProt P39990)
- SMB1 (Small nuclear ribonucleoprotein-associated protein B, UniProt P40018)
- LSM4 (LSM complex subunit LSM4, UniProt P40070)
- LSM5 (LSM complex subunit LSM5, UniProt P40089)
- SMX2 (Small nuclear ribonucleoprotein G, UniProt P40204)
- SMD3 (Small nuclear ribonucleoprotein Sm D3, UniProt P43321)
- LSM8 (LSM2-LSM8 complex subunit LSM8, UniProt P47093)
- PRP31 (Pre-mRNA-processing factor 31, UniProt P49704)
- LSM7 (LSM complex subunit LSM7, UniProt P53905)
- SMX3 (Small nuclear ribonucleoprotein F, UniProt P54999)
- LSM3 (LSM complex subunit LSM3, UniProt P57743)
- SMD1 (Small nuclear ribonucleoprotein Sm D1, UniProt Q02260)
- PRP3 (U4/U6 small nuclear ribonucleoprotein PRP3, UniProt Q03338)
- SMD2 (Small nuclear ribonucleoprotein Sm D2, UniProt Q06217)
- LSM6 (LSM complex subunit LSM6, UniProt Q06406)
- SME1 (Small nuclear ribonucleoprotein E, UniProt Q12330)
- RNA URS00001143F5_559292
- RNA URS00006184A9_559292

Evidence: biological system reconstruction evidence based on inference from background scientific knowledge used in manual assertion (ECO:0005547)
References: PMID 19941820, PMID 11804584, PMID 22762203